Reaction: 7,8-Dihydroneopterin 3'-triphosphate (MNXM1369356) = H(+) (MNXM1) + 6-hydroxymethyl-7,8-dihydropterin (MNXM728662) + glycolaldehyde triphosphate (MNXM745080)
Mass and charge balanced.
Compounds:
- 7,8-Dihydroneopterin 3'-triphosphate (MNXM1369356; seedM:cpd02978), C9H13N5O13P3, charge -3, SMILES NC1=NC(=O)C2=C(NCC(C(=O)[C@H](O)COP(=O)([O-])OP(=O)([O-])OP(=O)([O-])O)N2)N1
- H(+) (MNXM1; mnx:PROTON), H, charge 1, SMILES [H+]
- 6-hydroxymethyl-7,8-dihydropterin (MNXM728662; chebi:44841), C7H9N5O2, charge 0, SMILES NC1=NC2=C(N=C(CO)CN2)C(=O)N1
- glycolaldehyde triphosphate (MNXM745080; chebi:136833), C2H3O11P3, charge -4, SMILES O=CCOP(=O)([O-])OP(=O)([O-])OP(=O)([O-])[O-]

The same reaction in each source database:
- ModelSEED: H+ + 7,8-Dihydroneopterin 3'-triphosphate = 6-hydroxymethyl dihydropterin + glycolaldehyde triphosphate

Names: dihydroneopterin triphosphate aldolase
EC numbers: 4.1.2.60 (dihydroneopterin triphosphate aldolase)
Source identifiers: ModelSEED rxn48219
MetaNetX MNXR198361
